MNXR153332: 1 2 dihydrodihydroxybenzoate dehydrogenase

Reaction: 3-methylcatechol (MNXM1064) + NADH (MNXM10) + CO2 (MNXM13) = 1,2-Dihydroxy-3-methylcyclohexa-3,5-dienecarboxylate (MNXM741422) + NAD(+) (MNXM8)
Not balanced or not checked.
EC numbers: 1.3.1.-

The same reaction in each source database:
- BiGG DH3MCHCDH (1 2 dihydrodihydroxybenzoate dehydrogenase): CO2 CO2 + Nicotinamide adenine dinucleotide - reduced + 3-Methylcatechol = Nicotinamide adenine dinucleotide + 1,2-Dihydroxy-3-methylcyclohexa-3,5-dienecarboxylate
